Candidate Homo sapiens genes, from OCR of the figure and alias matching: MICE, IL6, SOCS3

Caption: Schematic overview depicting the effects of the tumor macroenvironment on circadian hepatic metabolism. Our results show that lung tumors, acting through the inflammatory STAT3-Socs3 axis, operate to distally rewire circadian transcription and metabolism by acting as an endogenous circadian organizer (ECO). This manifests in loss of hepatic insulin signaling, glucose intolerance, and deregulated lipid metabolism through the AMPK/SREBP pathway.
Paper: Lung Adenocarcinoma Distally Rewires Hepatic Circadian Homeostasis. Selma Masri, et al. Cell. ;165(4):896-909. PMC5373476, F7
Pathway figure: Lung Adenocarcinoma Distally Rewires Hepatic Circadian Homeostasis
